Candidate Homo sapiens genes, from OCR of the figure and alias matching: EGF, EGFR, SOS1, RHO, CP, ELK1, TBP

Caption: Thrombin Signaling pathway was constructed by Ingenuity. Those with 1.3 fold up- or down-regulated genes in our data were uploaded and displayed into this pathway. Red color indicates up-regulation of gene expression and green down-regulated genes while white indicate no change of gene expression. The detailed fold changes and full name of each gene or isoform were presented in .
Paper: RNA-seq Reveals Novel Transcriptome of Genes and Their Isoforms in Human Pulmonary Microvascular Endothelial Cells Treated with Thrombin. Li Qin Zhang, et al. PLoS One. 2012;7(2):e31229. PMC3281071, F4
Pathway figure: RNA-seq Reveals Novel Transcriptome of Genes and Their Isoforms in Human Pulmonary Microvascular Endothelial Cells Treated with Thrombin
